Category: HIV Coinfection
Organism: Homo sapiens
Source: DisGeNet, disease

Members (102):
- ADRB2, ALB, ALYREF, APOA1, ARAP3, ARHGAP4, ARHGDIA, ARHGDIB, BAG3, BAX, BIRC2, BIRC3, CCL11, CCL2, CCL3, CCL3L1, CCR3, CCT3, CCT5, CCT7, CD209, CD28, CDC42, CDKN1A, CLIC1, COPS6, CX3CR1, CXCL12, CXCR1, DNAJC7, EIF3B, EIF4A1, EIF4EBP1, EIF6, EMG1, FCER2, GADD45A, GRPEL1, GTF3A, HDGF, HLA-B, HLA-C, HP, HSP90AA1, HSP90AB1, HSPA9, HSPB1, HSPD1, HSPH1, IFNG
- IL10, IL2, IL2RA, IL4R, ILF2, IPO7, KIR3DL1, KPNB1, LYN, MAZ, MBL2, MDM2, NUP88, NUTF2, ODC1, PPIB, PRPF8, PSMA4, PSMA5, PSMA6, PSMB10, PSMB4, PSMC3, PSMC5, PSMD13, PSMD3, PSMD6, PSMD8, PSME1, PSME2, PSME3, PSME4, PTCH1, RAB11B, RAB32, RAN, RANBP1, SERPINA1, SF3A3, SFPQ, SIGMAR1, SIRT1, SLC11A1, SNRPD3, SRF, SRSF1, SRSF9, TAF9, TLR3, TRIM5
- U2AF1, YY1